1-anilino-8-naphthalenesulfonate
Homo sapiens, Comparative Toxicogenomics Database, MeSH C027132

1-anilino-8-naphthalenesulfonate binds to protein:
- AMBP, APOD, C8G, LCN1, LCN2, OBP2A, ORM1, PAEP, PTGDS (PMID 16461020)
- GSTA1 (PMID 14690442)
- TTR (PMID 23584369)

Interactions in context:
- 3,3'-dichlorobiphenyl metabolite inhibits the reaction [1-anilino-8-naphthalenesulfonate binds to TTR protein] (PMID 23584369)
- 3,4-dichlorinated biphenyl metabolite inhibits the reaction [1-anilino-8-naphthalenesulfonate binds to TTR protein] (PMID 23584369)
- 4-chlorobiphenyl metabolite inhibits the reaction [1-anilino-8-naphthalenesulfonate binds to TTR protein] (PMID 23584369)
- Thyroxine inhibits the reaction [1-anilino-8-naphthalenesulfonate binds to TTR protein] (PMID 23584369)
